Pathway figure: Mechanism and Progress of Natural Products in the Treatment of NAFLD-Related Fibrosis
Paper: Mechanism and Progress of Natural Products in the Treatment of NAFLD-Related Fibrosis. Jin-Zhong Li, et al. Molecules. 2023 Dec;28(23). PMC10707854, F3
Automatic matches of the figure's words to Homo sapiens gene names (unchecked): GSK3B, APC, CTNNB1, COL1A1

Caption: Wnt/β-catenin signaling pathway and target of natural compounds
